MNXR123493: trehalose-trans-keto-mono-mycolate O-mycolyltransferase

Reaction: alpha,alpha-trehalose + formate = a mycobacterial arabinogalactan + trehalose-trans-keto-mono-mycolate
Not balanced or not checked.
Compounds:
- alpha,alpha-trehalose (MNXM1364185; chebi:16551), C12H22O11, charge 0, SMILES OC[C@H]1O[C@H](O[C@H]2O[C@H](CO)[C@@H](O)[C@H](O)[C@H]2O)[C@H](O)[C@@H](O)[C@@H]1O
- formate (MNXM39; chebi:15740), CHO2, charge -1, SMILES [H]C(=O)[O-]
- a mycobacterial arabinogalactan (MNXM6334; metacycM:Mycobacterial-Arabinogalactans), C5H9O5*, charge 0, SMILES [*]O[C@@H]1O[C@H](CO)[C@@H](O)[C@@H]1O
- trehalose-trans-keto-mono-mycolate (MNXM7834; metacycM:CPD1G-1354), C98H188O14, charge 0, SMILES CCCCCCCCCCCCCCCCCCCCCCCCCCC(C(=O)OC[C@H]1O[C@H](O[C@H]2O[C@H](CO)[C@@H](O)[C@H](O)[C@H]2O)[C@H](O)[C@@H](O)[C@@H]1O)[C@H](O)CCCCCCCCCCCCCCCCC1CC1C(C)CCCCCCCCCCCCCCCCC(=O)C(C)CCCCCCCCCCCCCCCCC
EC numbers: 2.3.1

The same reaction in each source database:
- MetaCyc RXN1G-1637 (trehalose-trans-keto-mono-mycolate O-mycolyltransferase): a mycobacterial arabinogalactan + trehalose-trans-keto-mono-mycolate => arabinogalactan-trans-keto-mycolate + alpha,alpha-trehalose
